MNXR159139: Lecithin-Cholesterol Acyltransferase, Formation of 1-Arachidonoylglycerophosphoinositol

Reaction: Cholesterol ester (from FULLR2) (MNXM10930) + 1-arachidonoyl-sn-glycero-3-phospho-1D-myo-inositol (MNXM1105893) = Phosphatidylinositol (homo sapiens) (MNXM1104079) + cholesterol (MNXM726122)
Not balanced or not checked.
Compounds:
- Cholesterol ester (from FULLR2) (MNXM10930; biggM:xolest2_hs), C28H45O2*, charge 0, SMILES [*]C(=O)O[C@H]1CC[C@@]2(C)C(=CC[C@H]3[C@@H]4CC[C@H]([C@H](C)CCCC(C)C)[C@@]4(C)CC[C@@H]32)C1
- 1-arachidonoyl-sn-glycero-3-phospho-1D-myo-inositol (MNXM1105893; chebi:83053), C29H49O12P, charge 0, SMILES CCCCC/C=C\C/C=C\C/C=C\C/C=C\CCCC(=O)OC[C@@H](O)COP(=O)(O)O[C@@H]1[C@H](O)[C@H](O)[C@@H](O)[C@H](O)[C@H]1O
- Phosphatidylinositol (homo sapiens) (MNXM1104079; biggM:pail_hs), C11H16O13P*2, charge -1, SMILES [*]C(=O)OC[C@H](COP(=O)([O-])O[C@@H]1[C@H](O)[C@H](O)[C@@H](O)[C@H](O)[C@H]1O)OC([*])=O
- cholesterol (MNXM726122; chebi:16113), C27H46O, charge 0, SMILES CC(C)CCC[C@@H](C)[C@H]1CC[C@H]2[C@@H]3CC=C4C[C@@H](O)CC[C@]4(C)[C@H]3CC[C@]12C

The same reaction in each source database:
- BiGG LCAT4e (Lecithin-Cholesterol Acyltransferase, Formation of 1-Arachidonoylglycerophosphoinositol): Cholesterol ester (from FULLR2) + 1-Arachidonoylglycerophosphoinositol = Chsterol c + Phosphatidylinositol (homo sapiens)
